Organism: Mus musculus

Ligands in cell-cell communication lists:
- Timp2 (Metalloproteinase inhibitor 2): listed by ConnectomeDB2025, Ding 2016; inferred from the human pair; PMID 18055817
- Lum (Lumican): listed by ConnectomeDB2025; inferred from the human pair; PMID 25304424

Receptor: Mmp14
Protein name: Matrix metalloproteinase-14